YCF1 (SGD:S000002542)
Organism: Saccharomyces cerevisiae S288C
Type: Gene Ontology causal activity model

Annotated activities:
- YCF1 has ABC-type glutathione S-conjugate transporter activity [direct assay: PMID 12383937]
- YCF1 acts in cell redox homeostasis [mutant phenotype: PMID 23242256]
- YCF1 acts in response to metal ion [direct assay: PMID 9217966]
- YCF1 acts in vacuole fusion, non-autophagic [mutant phenotype: PMID 23658021]
- YCF1 acts in transmembrane transport [mutant phenotype: PMID 10790694]
- YCF1 acts in glutathione metabolic process [genetic interaction: PMID 23242256]
Other statements:
- YCF1 (located in fungal-type vacuole membrane) [direct assay: PMID 23658021]